MNXR199480: reaction in the MetaNetX namespace

Reaction: L-alanine + an [L-cysteine desulfurase]-S-sulfinato-L-cysteine = 3-sulfino-L-alanine + an [L-cysteine desulfurase]-L-cysteine
Mass and charge balanced.
Compounds:
- L-alanine (MNXM1105732; chebi:57972), C3H7NO2, charge 0, SMILES C[C@H]([NH3+])C(=O)[O-]
- an [L-cysteine desulfurase]-S-sulfinato-L-cysteine (MNXM1562944; metacycM:L-Cysteine-Desulfurase-S-sulfinato-Cys), C3H4NO3S2*2, charge -1, SMILES [*]N[C@@H](CSS(=O)[O-])C([*])=O
- 3-sulfino-L-alanine (MNXM1364516; chebi:61085), C3H6NO4S, charge -1, SMILES [NH3+][C@@H](CS(=O)[O-])C(=O)[O-]
- an [L-cysteine desulfurase]-L-cysteine (MNXM146528; metacycM:Cysteine-Desulfurase-L-cysteine), C3H5NOS*2, charge 0, SMILES [*]N[C@@H](CS)C([*])=O

The same reaction in each source database:
- MetaCyc RXN-22695: 3-sulfino-L-alanine + an [L-cysteine desulfurase]-L-cysteine => L-alanine + an [L-cysteine desulfurase]-S-sulfinato-L-cysteine
